PDE7A (phosphodiesterase 7A)
Signalling relations curated in SPIKE. Organism: Homo sapiens.

- Upstream: MYC inhibits (-) PDE7A by transcription regulation. MYC putative target genes [Zeller 2006, PMID 17093053]